Pathway: S-adenosyl-L-methionine biosynthesis
Organism: Brassica rapa subsp. pekinensis (Chinese cabbage) (Brassica pekinensis)

Class: Amino-acid biosynthesis

Sub-pathway: S-adenosyl-L-methionine from L-methionine
Step 1 of 1: S-adenosylmethionine synthase, gene SAMS, UniProt Q5DNB1, EC 2.5.1.6
  L-methionine + ATP + H2O = S-adenosyl-L-methionine + phosphate + diphosphate [RHEA:21080]
  Cofactors: Mn(2+), Mg(2+), Co(2+), K(+)
  Location: Cytoplasm
  Function: Catalyzes the formation of S-adenosylmethionine from methionine and ATP. The reaction comprises two steps that are both catalyzed by the same enzyme: formation of S-adenosylmethionine (AdoMet) and triphosphate, and subsequent hydrolysis of the triphosphate.
  Evidence for the pathway: by similarity
